Relations of Homo sapiens FBP1 in HumanCyc, through Pathway Commons
These relations were computed from reaction records, so a cited paper may support only one of the underlying steps.

FBP1 catalyses a step that precedes the step catalysed by GFPT1 [PMID 1460020, 8387495, 9382095, 9678974, 10198162, 11842094 and 1 more]; GFPT2 [PMID 1460020, 8387495, 9382095, 9678974, 10198162, 21310273]; GNPDA1 [PMID 8387495]; GNPDA2 [PMID 8387495]; MPI [PMID 3080572, 8307007, 8387495, 9382095, 9525984, 9585601 and 4 more]; PFKFB1 [PMID 2837207, 3052289, 7574501, 8387495, 9382095, 9464277 and 4 more]; PFKFB2 [PMID 2837207, 3052289, 7574501, 8387495, 9382095, 9464277 and 4 more]; PFKFB3 [PMID 2837207, 3052289, 7574501, 8387495, 9382095, 9464277 and 4 more]; PFKFB4 [PMID 2837207, 3052289, 7574501, 8387495, 8830046, 9382095 and 4 more].